UBE2L6: pathway-derived functional interactions
Reactome functional interaction network. Organism: Homo sapiens.

- UBE2L6 acts on [catalysis, same complex, same reaction, shared input] RIGI.
- UBE2L6 acts on [catalysis, same complex, shared input] ISG15, SNCA.
- UBE2L6 acts on [catalysis, shared input] BECN1, EIF2AK2, FLNB, IFIT1, IRF3, JAK1, MAPK3, PLCG1, PPM1B, UBA7, UBE2E1, UBE2N.
- UBE2L6 acts on [catalysis] PRKN, SEPTIN5, SNCAIP, TH.
- UBE2L6 acts on and is acted on by [catalysis, expression control, shared input] STAT1.
- UBE2L6 is acted on by [activation] SUMO1.
- UBE2L6 is functionally linked, without direction, to [same complex, shared input] ARIH1, EIF4E2, HERC5, PARK2, PCNA, POLH, POLI, POLK, REV1, RFC1, RFC2, RFC3, RFC4, RFC5, RPA1, RPA2, RPA3, RPS27A, UBA52, UBB, UBC.
- UBE2L6 is functionally linked, without direction, to [same complex] SIAH1, SIAH2, TRIM25.
- UBE2L6 is functionally linked, without direction, to [same reaction] DHX58.
- UBE2L6 is functionally linked, without direction, to [shared input] EIF4A1, EIF4A2, EIF4A3, EIF4E, EIF4E3, EIF4G1, EIF4G2, EIF4G3.